fucoxanthin
Rattus norvegicus, Comparative Toxicogenomics Database, MeSH C025164

Fucoxanthin results in increased expression of protein:
- Hmox1 (PMID 23358145)
